nicotinyl-CoA (cpd38930) in ModelSEED biochemistry

formula C27H35N8O17P3S, charge -4; SMILES CC(C)(COP(=O)([O-])OP(=O)([O-])OC[C@H]1O[C@@H](n2cnc3c(N)ncnc32)[C@H](O)[C@@H]1OP(=O)([O-])[O-])[C@@H](O)C(=O)NCCC(=O)NCCSC(=O)c1cccnc1; InChIKey UORAOPAXZXNLTD-MJQNIGQHSA-J

ChEBI 149703

Formed in:
- ATP + CoA + Niacin <=> PPi + AMP + nicotinyl-CoA (rxn55660)
Consumed in:
- H+ + 2 Malonyl-CoA + nicotinyl-CoA => 3 CoA + 2 CO2 + 4-hydroxy-6-(pyridin-3-yl)-2H-pyran-2-one (rxn55661)